coenzyme B/coenzyme M regeneration III (coenzyme F420-dependent) (MetaCyc pathway; reactions matched in BKMS-react)

1. 2 oxidized coenzyme F420 + 2 reduced ferredoxin [iron-sulfur] cluster + CoB + CoM + 2 H+ = 2 reduced coenzyme F420 + 2 oxidized ferredoxin [iron-sulfur] cluster + CoM-S-S-CoB
   enzyme: coenzyme F420:CoB-CoM heterodisulfide,ferredoxin reductase (EC 1.8.98.4)
   note: natural substrates, generic, protein
   ids: MetaCyc RXN-18528; BRENDA BR52240
Gene names in square brackets are Swiss-Prot proteins with that EC number.